N-(7-(4-nitrobenzo-2-oxa-1,3-diazole))-6-aminocaproyl sphingosine
Homo sapiens, Comparative Toxicogenomics Database, MeSH C037974

Interactions in context:
- ABCB1 protein results in increased transport of N-(7-(4-nitrobenzo-2-oxa-1,3-diazole))-6-aminocaproyl sphingosine (PMID 21436125)
